MNXR133146: sulfate adenylyltransferase

Reaction: diphosphate (MNXM11) + Adenylylmolybdate (MNXM166896) = ATP (MNXM3) + molybdate (MNXM726092)
Not balanced or not checked.
Compounds:
- diphosphate (MNXM11; chebi:33019), HO7P2, charge -3, SMILES [H]OP(=O)([O-])OP(=O)([O-])[O-]
- Adenylylmolybdate (MNXM166896; sabiorkM:18798)
- ATP (MNXM3; chebi:30616), C10H12N5O13P3, charge -4, SMILES NC1=NC=NC2=C1N=CN2[C@@H]1O[C@H](COP(=O)([O-])OP(=O)([O-])OP(=O)([O-])[O-])[C@@H](O)[C@H]1O
- molybdate (MNXM726092; chebi:36264), MoO4, charge -2, SMILES O=[Mo](=O)([O-])[O-]
EC numbers: 2.7.7.4 (sulfate adenylyltransferase)

The same reaction in each source database:
- SABIO-RK 7039: ATP + Molybdate = Diphosphate + Adenylylmolybdate
